Relations of Homo sapiens SAG in Comparative Toxicogenomics Database, through Pathway Commons

SAG is affected by 2-palmitoylglycerol [PMID 37199045]; Aflatoxin B2 alpha [PMID 30157460]; aristolochic acid A [PMID 33212167]; benzo[a]pyrene [PMID 22316170, 27901495]; cadmium atom [PMID 35301059]; cadmium dichloride [PMID 12160620]; silicon dioxide [PMID 23806026]; valproic acid [PMID 29154799]; zinc sulfate [PMID 16330358].